A KEGG ortholog group

Reactions catalysed
G13035 + H2O <=> G13036 + L-Iduronic acid (R07813)
G13042 + H2O <=> G12336 + L-Iduronic acid (R07822)

Pathways
Glycosaminoglycan degradation (map00531)
Metabolic pathways (map01100)
Lysosome (map04142)

Modules
Dermatan sulfate degradation (M00076)
Heparan sulfate degradation (M00078)

Diseases
Mucopolysaccharidosis type I (H00128)
Mucopolysaccharidosis (H00421)

Functional classification
Enzymes > 3. Hydrolases > 3.2  Glycosylases > 3.2.1  Glycosidases, i.e. enzymes that hydrolyse O- and S-glycosyl compounds > 3.2.1.76  this ortholog

This ortholog is L-iduronidase.
KEGG ortholog K01217
Symbol: IDUA
EC: 3.2.1.76

Genes in model organisms
Homo sapiens (human): IDUA
Mus musculus (house mouse): Idua
Drosophila melanogaster (fruit fly): Idua
Rattus norvegicus (rat): Idua
Danio rerio (zebrafish): idua

Cross-references
GO: 0003940

References
Scott HS et al. Human alpha-L-iduronidase: cDNA isolation and expression. Proc Natl Acad Sci U S A 88:9695-9 (1991) PMID:1946389
